Organism: Homo sapiens
Source: UniProt family, family

Members (3):
GNPDA1, GNPDA2, PGLS

Category: Glucosamine/galactosamine-6-phosphate isomerase